Text mining of the figure suggests these Homo sapiens genes: ABI1, ABI2

Caption: Tissue-specific molecular pathways in response to freezing shock. (A) Subset of the starch and sucrose metabolism pathway, which was enriched in downregulated genes in the leaf and upregulated genes in the gametophyte as a response to freezing shock. Log2foldchange expression levels of genes involved in enzymatic reactions are listed at each reaction. (B) Subsets of the carotenoid biosynthesis and hormone signaling pathways that were enriched in upregulated genes in the root as a response to freezing shock. Log2foldchange expression levels of genes involved in enzymatic reactions or hormone-associated genes are listed at each reaction. White boxes are genes lacking expression data for that tissue type
Paper: The genome of the vining fern Lygodium microphyllum highlights genomic and functional differences between life phases of an invasive plant. Jessie A. Pelosi, et al. Proc Natl Acad Sci U S A. 2025 Sep 25;122(39). PMC12501142, F6
Pathway figure: Tissue-specific molecular pathways in response to freezing shock
